4-hydroxy-2-nonenoic acid
Homo sapiens, Comparative Toxicogenomics Database, MeSH C091766

Interactions in context:
- [CYP2B6 protein results in increased oxidation of 4-hydroxy-2-nonenal] which results in increased chemical synthesis of 4-hydroxy-2-nonenoic acid (PMID 21766881)
- [CYP2J2 protein results in increased oxidation of 4-hydroxy-2-nonenal] which results in increased chemical synthesis of 4-hydroxy-2-nonenoic acid (PMID 21766881)
- [CYP3A4 protein results in increased oxidation of 4-hydroxy-2-nonenal] which results in increased chemical synthesis of 4-hydroxy-2-nonenoic acid (PMID 21766881)
